DEF1 (SGD:S000001537)
GO-CAM causal activity model. Organism: Saccharomyces cerevisiae S288C.

Annotated activities:
- DEF1 acts in DNA damage response [PMID 11859374]
- DEF1 acts in ubiquitin-dependent protein catabolic process [PMID 11859374]
- DEF1 acts in telomere maintenance [PMID 15863512]
- DEF1 acts in mRNA destabilization [PMID 23993092]
- DEF1 acts in mRNA catabolic process [PMID 41354338]
- DEF1 acts in proteasome-mediated ubiquitin-dependent protein catabolic process (input RPO21) [PMID 23993092]
- DEF1 acts in protein ubiquitination [PMID 24465179]
- DEF1 has ubiquitin-modified protein reader activity; part of regulation of mRNA catabolic process [PMID 41807049]
Other statements:
- DEF1 (active in cytosol) [PMID 23993092]
- DEF1 (located in nucleus) [PMID 11859374]